# UDP-D-glucuronate
KEGG glycan G10612
Also called: UDP-D-glucuronic acid; UDP-glucuronate; UDP-glucuronic acid; (UDP-GlcA)1

Properties
Composition: (UDP-GlcA)1

Reactions
UDP-D-glucuronate + G00156 <=> UDP + G00157 (R05928, EC 2.4.1.135)
UDP-D-glucuronate + G00158 <=> UDP + G00159 (R05931, EC 2.4.1.226)
UDP-D-glucuronate + G00160 <=> UDP + G00180 (R05933, EC 2.4.1.226)
UDP-D-glucuronate + G00162 <=> UDP + G00163 (R05935, EC 2.4.1.225)
n UDP-N-acetyl-D-glucosamine + n UDP-D-glucuronate <=> Hyaluronic acid + 2n UDP (R06068, EC 2.4.1.212)
G00164 + UDP-D-glucuronate <=> G00165 + UDP (R10138, EC 2.4.1.225)
G13095 + UDP-D-glucuronate <=> G13096 + UDP (R12296, EC 2.4.1.-)
G13097 + UDP-D-glucuronate <=> G13098 + UDP (R12298, EC 2.4.1.-)
UDP-D-glucuronate + Thomsen-Friedenreich antigen <=> UDP + Glucuronylated core 1 glycans (linear) (R12482, EC 2.4.1.135)

Comment
Same as: C00167
